Caption: Schematic model of genes participating in the photosynthesis pathway (ko00195). The TFs were identified by the gene co-expression network. Arrows represent the regulatory relationship between transcription factors and genes encoding subunit enzymes involved in plant photosynthesis. Red and blue colors within boxes identify positive and negative regulation, respectively.
Paper: Metabolome and Transcriptome Analyses Reveal the Regulatory Mechanisms of Photosynthesis in Developing Ginkgo biloba Leaves. Ying Guo, et al. Int J Mol Sci. 2021 Mar;22(5):2601. PMC7961846, F7
Pathway figure: Genes participating in the photosynthesis pathway (ko00195)
